HYAL4 (Homo sapiens): relations recorded in Comparative Toxicogenomics Database

HYAL4 is affected by Lactic Acid [PMID 30851411]; benzo[a]pyrene [PMID 27901495]; bis(2-ethylhexyl) phthalate [PMID 31163220]; phenobarbital [PMID 19084549]; sodium arsenite [PMID 17879257]; testosterone enanthate [PMID 17440010].